Caption: The upper panel shows the mechanism by which VAO oxidizes 4-alkylphenols. The lower panel shows the catalytic pathway, which includes an engineered EUGO, by which lignin can be converted into valuable products.
Paper: Structure- and computational-aided engineering of an oxidase to produce isoeugenol from a lignin-derived compound. Yiming Guo, et al. Nat Commun. 2022;13:7195. PMC9684555, F1
Pathway figure: Conversion of 4-alkylphenols to 4-hydroxyphenyl alkenes and 4-hydroxyphenyl alcohols by vanillyl alcohol oxidase (VAO) and lignin-based synthesis of isoeugenol as fragrance, flavor or precursor of other high-value products
